Biosynthetic pathway of 5-MTHF in E
Improved methyl supply for 5-methyltetrahydrofolate production in E. coli through a novel C1 transfer pathway. Wen Liu, et al. Microb Cell Fact. 2025;24(NA). PMC11998260, F1

Biosynthetic pathway of 5-MTHF in E. coli. DHF, dihydrofolate. THF, tetrahydrofolate. CH2-THF, 5,10-methylenetetrahydrofolate. 5-MTHF, 5-methyltetrahydrofolate. DHFR, dihydrofolate reductase. GlyA, serine hydroxymethyltransferase. GCV, glycine cleavage system. MetF, 5,10-methylenetetrahydrofolate reductase
